XMP biosynthesis via salvage pathway in Brucella canis (strain ATCC 23365 / NCTC 10854 / RM-666)

Class: Purine metabolism

Sub-pathway: XMP from xanthine
Step 1 of 1: Xanthine-guanine phosphoribosyltransferase, gene gpt (BCAN_A1060), UniProt A9MB59, EC 2.4.2.-, 2.4.2.22
  guanine + 5-phospho-alpha-D-ribose 1-diphosphate => GMP + diphosphate [RHEA:25424]
  xanthine + 5-phospho-alpha-D-ribose 1-diphosphate => XMP + diphosphate [RHEA:10800]
  hypoxanthine + 5-phospho-alpha-D-ribose 1-diphosphate => IMP + diphosphate [RHEA:17973]
  Cofactors: Mg(2+)
  Location: Cell inner membrane; Peripheral membrane protein
  Evidence for the pathway: by sequence model
